Curated chemical-gene interactions, Comparative Toxicogenomics Database
Organism: Blattella germanica

Interactions in context:
- GSTD1 protein results in increased glutathionylation of the compound (PMID 17331184)

Compound: Dinitrochlorobenzene (MeSH D004137)
